# hsa-miR-3917

Organism: Homo sapiens
Source: miRTarBase
Content: experimentally tested microRNA to target interactions; genes are those of the organism named

Weak evidence from HITS-CLIP, PMID 19536157 (1):
- FAM9C (family with sequence similarity 9 member C)

Weak evidence from HITS-CLIP, PMID 23824327 (3):
- ATOH8 (atonal bHLH transcription factor 8)
- LRCH3 (leucine rich repeats and calponin homology domain containing 3)
- ZNF347 (zinc finger protein 347)

Weak evidence from PAR-CLIP, PMID 21572407 (1):
CDC27

Weak evidence from PAR-CLIP, PMID 22100165 (1):
- WIPF1 (WAS/WASL interacting protein family member 1)

Weak evidence from PAR-CLIP, PMID 23592263 (2):
- GUCY1A2 (guanylate cyclase 1 soluble subunit alpha 2)
- NYX (nyctalopin)

Weak evidence from PAR-CLIP, PMID 27292025 (1):
NF2
